CGAS-STING signaling in dendritic cells (DCs) regulating anti-tumor immunity and immune escape
Low-dose radiotherapy remodels the tumor immune microenvironment via the cGAS–STING pathway: mechanisms, challenges, and combination therapy strategies. Yongze He, et al. Mol Cancer. 2026;25(NA). PMC13188251, F5

Schematic of cGAS-STING signaling in dendritic cells (DCs) regulating anti-tumor immunity and immune escape. a Tumor double-stranded DNA (dsDNA) activates cGAS to produce cGAMP, triggering STING and type I interferon (IFN-I) secretion. Plasmacytoid DCs (pDCs) exert anti-tumor effects via CXCL10/IFN-α or mediate immune escape when hijacked by prostaglandin E₂ (PGE₂). b “ Dual STING activation” promotes PolySTING formation to drive conventional DC₁ (cDC₁) maturation; mature cDC₁ prime Th1 and CD8⁺ T cell responses via MHC-I costimulation, chemokines (CCL4/5), and pathways like PI3K-AKT. c Conventional DC₂ (cDC₂), activated via the cGAS-STING pathway, secretes IFN-I, CXCL9/10 to enhance immune responses. STING-targeting (CAL-1), small interfering RNA (siRNA)-mediated mRNA degradation, and combination therapy (ADU-S100 + anti-Tim-3) also regulate anti-tumor immunity

Possible Homo sapiens genes, matched automatically to the figure's text: CD4, CXCL10, PDC, CGAS, CCR7, CCL4, CCL5, CXCL9
